MNXR167511: reaction in the MetaNetX namespace

Reaction: 3-hexadecanoyl-sn-glycerol (MNXM101880) + 1,2-di-(9Z-octadecenoyl)-sn-glycero-3-phosphocholine (MNXM1364449) = (9Z-octadecenoyl)-sn-glycero-3-phosphocholine (MNXM145537) + 1-(9Z)-octadecenoyl-3-hexadecanoyl-sn-glycerol (MNXM146038)
Not balanced or not checked.
Compounds:
- 3-hexadecanoyl-sn-glycerol (MNXM101880; chebi:64757), C19H38O4, charge 0, SMILES CCCCCCCCCCCCCCCC(=O)OC[C@H](O)CO
- 1,2-di-(9Z-octadecenoyl)-sn-glycero-3-phosphocholine (MNXM1364449; chebi:74669), C44H84NO8P, charge 0, SMILES CCCCCCCC/C=C\CCCCCCCC(=O)OC[C@H](COP(=O)([O-])OCC[N+](C)(C)C)OC(=O)CCCCCCC/C=C\CCCCCCCC
- (9Z-octadecenoyl)-sn-glycero-3-phosphocholine (MNXM145537; chebi:76083), C8H18NO6P*2, charge 0, SMILES [*]OC[C@H](COP(=O)([O-])OCC[N+](C)(C)C)O[*]
- 1-(9Z)-octadecenoyl-3-hexadecanoyl-sn-glycerol (MNXM146038; chebi:75867), C37H70O5, charge 0, SMILES CCCCCCCC/C=C\CCCCCCCC(=O)OC[C@@H](O)COC(=O)CCCCCCCCCCCCCCC

The same reaction in each source database:
- Rhea 38731: 3-hexadecanoyl-sn-glycerol + 1,2-di-(9Z-octadecenoyl)-sn-glycero-3-phosphocholine = 1-(9Z)-octadecenoyl-3-hexadecanoyl-sn-glycerol + (9Z-octadecenoyl)-sn-glycero-3-phosphocholine
